Candidate Homo sapiens genes, from OCR of the figure and alias matching: WNT3A, GSK3B, CTNNB1, SAMD9L

Caption: Possible mechanism for cross talk between P2X7 nucleotide receptor and canonical Wnt signaling pathways in cells of the osteoblast lineage. The P2X7 and Wnt/β-catenin pathways regulate osteoblast differentiation and are critical for anabolic responses of the skeleton to mechanical load. Activation of canonical Wnt signaling by Wnt3a alone elicits a sustained increase in β-catenin nuclear localization and transcriptional activity (left panel). Activation of P2X7 receptor signaling causes inhibitory phosphorylation of GSK3β and promotes transient nuclear localization of β-catenin but fails to elicit changes in β-catenin transcriptional activity (middle panel). Notably, stimulation of P2X7 receptors in the presence of Wnt3a leads to a dramatic potentiation of β-catenin nuclear localization and transcriptional activity compared to Wnt3a alone (right panel). Mechanistically, this potentiation may be mediated in part through mutual inhibition of GSKβ. Taken together, this study provides the first evidence of cross talk between the P2X7 and Wnt/β-catenin pathways, a novel mechanism through which osteoblast activity may be modulated in response to mechanically-induced ATP release in bone
Paper: P2X7 nucleotide receptor signaling potentiates the Wnt/β-catenin pathway in cells of the osteoblast lineage. Matthew W. Grol, et al. Purinergic Signal. 2016 Sep;12(3):509-520. PMC5023632, F9
Pathway figure: Possible mechanism for cross talk between P2X7 nucleotide receptor and canonical Wnt signaling pathways in cells of the osteoblast lineage
